MNXR195113: reaction in the MetaNetX namespace

Reaction: SepCysS (MNXM1137437) + Sep-tRNA(Cys) (MNXM1137439) = Enzyme-ligand complex (MNXM162296)
Not balanced or not checked.
Compounds:
- SepCysS (MNXM1137437; sabiorkM:32078)
- Sep-tRNA(Cys) (MNXM1137439; sabiorkM:32080)
- Enzyme-ligand complex (MNXM162296; sabiorkM:29030)

The same reaction in each source database:
- SABIO-RK 15724: SepCysS + Sep-tRNA(Cys) = Enzyme-ligand complex
